Equation: 3 nitrite + 2 H(+) = 2 nitric oxide + nitrate + H2O
Left side:
- 3 x nitrite: CHEBI:16301; formula NO2, charge -1; SMILES O=N[O-]
- 2 x H(+) [hydron]: CHEBI:15378; formula H, charge 1; SMILES [H+]
Right side:
- 2 x nitric oxide: CHEBI:16480; formula NO, charge 0; SMILES [N]=O
- nitrate: CHEBI:17632; formula NO3, charge -1; SMILES O=[N+]([O-])[O-]
- H2O [water]: CHEBI:15377; formula H2O, charge 0; SMILES O
Reaction SMILES (left to right): O=N[O-].O=N[O-].O=N[O-].[H+].[H+]>>[N]=O.[N]=O.O=[N+]([O-])[O-].[H]O[H]
Status: approved, chemically balanced.

Enzymes curated in Swiss-Prot (2 proteins, 1 organisms):
- Rhodnius prolixus (Triatomid bug): (Q6PQK2; experimental; PMID:19655755, PMID:20524697); (Q94734; experimental; PMID:20524697)

Literature: PMID:20524697, PMID:19655755

Enzyme classification: EC 1.7.6.1, nitrite dismutase
Cross-references: KEGG R09751; MetaCyc RXN-12316
Rhea entry RHEA:31367.
